Afamelanotide (USAN/INN)
KEGG drug D10511
Also called: Scenesse (TN)

Properties:
  Formula: C78H111N21O19
  Exact mass: 1645.8365
  Mol weight: 1646.84

Efficacy:
  Pigmentation inducer, Melanocortin receptor agonist

Targets:
  MC1R

Pathways of the targets:
  Neuroactive ligand-receptor interaction (hsa04080)
  Melanogenesis (hsa04916)

Classification:
  Anatomical Therapeutic Chemical (ATC) classification > D DERMATOLOGICALS > D02 EMOLLIENTS AND PROTECTIVES > D02B PROTECTIVES AGAINST UV-RADIATION > D02BB Protectives against UV-radiation for systemic use > D02BB02 Afamelanotide
  Target-based classification of drugs > G Protein-coupled receptors > Rhodopsin family > Melanocortin > MC1R
  New drug approvals in Europe [br08329.html] > European public assessment reports (EPAR) authorised medicine

Comment:
  alpha-melanocyte stimulating hormone analog
  Treatment of erythropoietic protoporphyria
  Prevention of phototoxicity in adults with Erythropoietic protoporphyria (EPP)
  ATC code: D02BB02
  Chemical structure group: DG02991
  Product (DG02991): D11334<US>

Cross-references:
  CAS: 75921-69-6
  PubChem: 172232604
  ChEBI: 136034
